L-histidine biosynthesis in Bacillus mycoides (strain KBAB4) (Bacillus weihenstephanensis)

Class: Amino-acid biosynthesis

Sub-pathway: L-histidine from 5-phospho-alpha-D-ribose 1-diphosphate
Step 1 of 9: ATP phosphoribosyltransferase, gene hisG (BcerKBAB4_1327), UniProt A9VLH2, EC 2.4.2.17
  1-(5-phospho-beta-D-ribosyl)-ATP + diphosphate = 5-phospho-alpha-D-ribose 1-diphosphate + ATP [RHEA:18473]
  Location: Cytoplasm
  Function: Catalyzes the condensation of ATP and 5-phosphoribose 1-diphosphate to form N'-(5'-phosphoribosyl)-ATP (PR-ATP). Has a crucial role in the pathway because the rate of histidine biosynthesis seems to be controlled primarily by regulation of HisG enzymatic activity.
  Evidence for the pathway: by sequence model
Step 1 of 9: ATP phosphoribosyltransferase regulatory subunit, gene hisZ (BcerKBAB4_1326), UniProt A9VLH1
  Location: Cytoplasm
  Function: Required for the first step of histidine biosynthesis. May allow the feedback regulation of ATP phosphoribosyltransferase activity by histidine.
  Evidence for the pathway: by sequence model
Step 2 of 9: Phosphoribosyl-ATP pyrophosphatase, gene hisE (BcerKBAB4_1334), UniProt A9VLH9, EC 3.6.1.31
  1-(5-phospho-beta-D-ribosyl)-ATP + H2O = 1-(5-phospho-beta-D-ribosyl)-5'-AMP + diphosphate + H(+) [RHEA:22828]
  Location: Cytoplasm
  Evidence for the pathway: by sequence model
Step 4 of 9: 1-(5-phosphoribosyl)-5-[(5-phosphoribosylamino)methylideneamino] imidazole-4-carboxamide isomerase, gene hisA (BcerKBAB4_1331), UniProt A9VLH6, EC 5.3.1.16
  1-(5-phospho-beta-D-ribosyl)-5-[(5-phospho-beta-D-ribosylamino)methylideneamino]imidazole-4-carboxamide = 5-[(5-phospho-1-deoxy-D-ribulos-1-ylimino)methylamino]-1-(5-phospho-beta-D-ribosyl)imidazole-4-carboxamide [RHEA:15469]
  Location: Cytoplasm
  Evidence for the pathway: by sequence model
Step 5 of 9: Imidazole glycerol phosphate synthase subunit HisF, gene hisF (BcerKBAB4_1332), UniProt A9VLH7, EC 4.3.2.10
  5-[(5-phospho-1-deoxy-D-ribulos-1-ylimino)methylamino]-1-(5-phospho-beta-D-ribosyl)imidazole-4-carboxamide + L-glutamine = D-erythro-1-(imidazol-4-yl)glycerol 3-phosphate + 5-amino-1-(5-phospho-beta-D-ribosyl)imidazole-4-carboxamide + L-glutamate + H(+) [RHEA:24793]
  Location: Cytoplasm
  Function: IGPS catalyzes the conversion of PRFAR and glutamine to IGP, AICAR and glutamate. The HisF subunit catalyzes the cyclization activity that produces IGP and AICAR from PRFAR using the ammonia provided by the HisH subunit.
  Evidence for the pathway: by sequence model
Step 5 of 9: Imidazole glycerol phosphate synthase subunit HisH, gene hisH (BcerKBAB4_1330), UniProt A9VLH5, EC 4.3.2.10, 3.5.1.2
  5-[(5-phospho-1-deoxy-D-ribulos-1-ylimino)methylamino]-1-(5-phospho-beta-D-ribosyl)imidazole-4-carboxamide + L-glutamine = D-erythro-1-(imidazol-4-yl)glycerol 3-phosphate + 5-amino-1-(5-phospho-beta-D-ribosyl)imidazole-4-carboxamide + L-glutamate + H(+) [RHEA:24793]
  L-glutamine + H2O = L-glutamate + NH4(+) [RHEA:15889]
  Location: Cytoplasm
  Function: IGPS catalyzes the conversion of PRFAR and glutamine to IGP, AICAR and glutamate. The HisH subunit catalyzes the hydrolysis of glutamine to glutamate and ammonia as part of the synthesis of IGP and AICAR. The resulting ammonia molecule is channeled to the active site of HisF.
  Evidence for the pathway: by sequence model
Step 6 of 9: Imidazoleglycerol-phosphate dehydratase, gene hisB (BcerKBAB4_1329), UniProt A9VLH4, EC 4.2.1.19
  D-erythro-1-(imidazol-4-yl)glycerol 3-phosphate = 3-(imidazol-4-yl)-2-oxopropyl phosphate + H2O [RHEA:11040]
  Location: Cytoplasm
  Evidence for the pathway: by sequence model
